A human disease entry

## Genes
- ESCO2 (establishment of sister chromatid cohesion N-acetyltransferase 2)

## Pathways
- Cell cycle (hsa04110)

## Networks
- Chromosome cohesion and segregation (nt06512)

The disease described above: Roberts-SC phocomelia syndrome
KEGG disease H00572
Category: Congenital malformation

Roberts syndrome is a autosomal recessive disorder featuring severe pre- and postnatal growth retardation, craniofacial anomalies, and tetraphocomelia that is caused by mesomelic shortening. SC phocomelia is milder with less marked limb reduction. Mutations in the ESCO2 gene have been detected in both disorders.

## Subgroups
- Roberts syndrome
- SC phocomelia syndrome

## Classification
- Human diseases in ICD-11 classification > 20 Developmental anomalies > Multiple developmental anomalies or syndromes > LD2F  Syndromes with multiple structural anomalies, without predominant body system involvement
- Pathway-based classification of diseases > Cellular process > nt06512  Chromosome cohesion and segregation

## Cross-references
- ICD-11: LD2F.1Y
- MeSH: C535687
- OMIM: 268300

## References
- Gordillo M et al. Roberts Syndrome GeneReviews (1993)
- Goh ES et al. The Roberts syndrome/SC phocomelia spectrum--a case report of an adult with review of the literature. Am J Med Genet A 152A:472-8 (2010) doi:10.1002/ajmg.a.33261
- Schule B et al. Inactivating mutations in ESCO2 cause SC phocomelia and Roberts syndrome: no phenotype-genotype correlation. Am J Hum Genet 77:1117-28 (2005) doi:10.1086/498695
